Pathway figure: Possible interaction between various transcription factors and transcriptional coactivators contributing to the observed increase in adenosine triphosphate (ATP) concentrations in response to curcumin supplementation in APOE3 and APOE4 mice
Paper: Adenosine triphosphate concentrations are higher in the brain of APOE3- compared to APOE4-targeted replacement mice and can be modulated by curcumin. Dawn Chin, et al. Genes Nutr. 2014 May;9(3):397. PMC4026431, F5
Possible Mus musculus genes, matched automatically to the figure's text: ap, Gabpa, Tfam

Caption: Possible interaction between various transcription factors and transcriptional coactivators contributing to the observed increase in adenosine triphosphate (ATP) concentrations in response to curcumin supplementation in APOE3 and APOE4 mice. Peroxisome proliferator-activated receptor (PPAR) γ coactivator (PGC)-1α is a transcriptional coactivator that functions as a key regulator for energy homeostasis and mitochondrial biogenesis. PGC1α was previously shown to interact with the guanine–adenine repeat binding protein alpha subunit (GABPa) to induce increased mitochondrial biogenesis and mitochondrial respiratory capacity. This mechanism could explain the increased mitochondrial respiratory capacity after curcumin supplementation in APOE3 mice since the activation of mitochondrial transcription factor A (TFAM) through GABPa possibly led to the increased protein concentrations of mitochondrial respiratory complexes and increased ATP concentrations. Curcumin effects in APOE3 mice might also be mediated by PPARγ. Although PPARγ has not been associated with the regulation of mitochondrial respiratory complexes, PPARγ may indirectly enhance mitochondrial biogenesis by activating the PPARγ responsive element found in the gene promoter region of PGC1α, thereby increasing the transcription of PGC1α. In APOE4 mice, curcumin only induced a slight increase in PGC1α but did not seem to induce downstream PPARγ or GABPa. TFAM was even decreased in APOE4 mice. An alternative pathway might be responsible for the increased ATP concentrations in APOE4 mice
